A compound

[Properties]
- Formula: C18H23NO2
- Exact mass: 285.1729
- Mol weight: 285.3807

[Classification]
- Phytochemical compounds > Alkaloids > Alkaloids derived from tyrosine > Isoquinoline alkaloids

This compound is Isococculidine.
KEGG compound C09546
Also called: Erythrinan, 1,2-didehydro-3,15-dimethoxy-, (3-beta)-

[Cross-references]
- CAS: 60229-91-6
- PubChem: 11737
- ChEBI: 5999
- KNApSAcK: C00001871
- 3DMET: B03068
- NIKKAJI: J71.371F
